aflatoxin Q1
Homo sapiens, Comparative Toxicogenomics Database, MeSH C033759

Interactions in context:
- [CYP3A4 protein results in increased metabolism of Aflatoxin B1] which results in increased chemical synthesis of aflatoxin Q1 (PMID 20707407)
- GNMT results in decreased secretion of aflatoxin Q1 (PMID 19146867)
